Alzheimer disease-amyloid secretase pathway

Organism: multiple species (generic pathway)
Source: PANTHER Pathway P00003

The amyloid precursor protein can be cleaved by multiple enzymes. Sequential cleavage by alpha-secretase (TACE, ADAM10 or MDC9) followed by gamma-secretase (presenilin complex) results in the formation of benign p3. By contrast, cleavage by beta-secretase (BACE) followed by gamma-secretase cleavage produces amyloid-beta, a fragment which assembles into senile plaques in Alzheimer's disease patients' brains. Medline=10806097Medline=11484003Medline=11520976Medline=12142279Medline=14598312PMID: 10806097PMID: 11484003PMID: 11520976PMID: 12142279PMID: 14598312

Outcomes:
- Gene transcription: regulated by: Complex (AICD/Fe65/ Tip60)

Steps (the source gives no order; links and order are inferred where one step's product is used by another):

Reaction 1: Truncation
Presenilin -> Presenilin N-terminal fragment + Presenilin C-terminal fragment
Compartment: Golgi apparatus
Where:
  Presenilin: family of Homo sapiens PSEN1, PSEN2; Bos taurus PSEN1, PSEN2; Caenorhabditis elegans sel-12; Canis lupus familiaris PSEN1; Danio rerio psen1, psen2; Drosophila melanogaster Psn; Gallus gallus PSEN1, PSEN2; Macaca mulatta PSEN1, PSEN2; Mus musculus Psen2, Psen1; Pan troglodytes PSEN2, PSEN1; Rattus norvegicus Psen1, Psen2; Xenopus tropicalis psen2
  Presenilin N-terminal fragment: family of Homo sapiens PSEN1, PSEN2; Bos taurus PSEN1, PSEN2; Caenorhabditis elegans sel-12; Canis lupus familiaris PSEN1; Danio rerio psen1, psen2; Drosophila melanogaster Psn; Gallus gallus PSEN1, PSEN2; Macaca mulatta PSEN1, PSEN2; Mus musculus Psen2, Psen1; Pan troglodytes PSEN2, PSEN1; Rattus norvegicus Psen1, Psen2; Xenopus tropicalis psen2
  Presenilin C-terminal fragment: family of Homo sapiens PSEN1, PSEN2; Bos taurus PSEN1, PSEN2; Caenorhabditis elegans sel-12; Canis lupus familiaris PSEN1; Danio rerio psen1, psen2; Drosophila melanogaster Psn; Gallus gallus PSEN1, PSEN2; Macaca mulatta PSEN1, PSEN2; Mus musculus Psen2, Psen1; Pan troglodytes PSEN2, PSEN1; Rattus norvegicus Psen1, Psen2; Xenopus tropicalis psen2
Next: step 2

Reaction 2: Heterodimer association
Nicastrin + Presenilin N-terminal fragment + Aph-1 + Presenilin C-terminal fragment + Pen-2 -> Complex (Nicastrin/Aph-1/ Pen-2/Presenilin N-terminal fragment/ Presenilin C-terminal fragment) {active}
Compartment: Golgi apparatus
Where:
  Nicastrin: family of Homo sapiens NCSTN; Arabidopsis thaliana At3g52640/At3g52650; Caenorhabditis elegans aph-2; Drosophila melanogaster Nct; Macaca mulatta NCSTN; Mus musculus Ncstn; Pan troglodytes NCSTN; Rattus norvegicus Ncstn
  Aph-1: family of Homo sapiens APH1B; Anopheles gambiae 1279231; Arabidopsis thaliana At2g31440; Bos taurus APH1A; Caenorhabditis elegans aph-1; Danio rerio aph1b; Drosophila melanogaster aph-1; Macaca mulatta APH1B; Monodelphis domestica A0A5F8GTT5; Mus musculus Aph1c, Aph1b, Aph1a; Pan troglodytes APH1B; Rattus norvegicus Aph1a, Aph1b; Xenopus tropicalis aph1a
  Pen-2: family of Homo sapiens PSENEN; Anopheles gambiae 1277857; Bos taurus PSENEN; Caenorhabditis elegans pen-2; Canis lupus familiaris PSENEN; Danio rerio psenen; Drosophila melanogaster pen-2; Mus musculus Psenen; Pan troglodytes PSENEN; Rattus norvegicus Psenen
  Complex (Nicastrin/Aph-1/ Pen-2/Presenilin N-terminal fragment/ Presenilin C-terminal fragment) {active} = complex of Aph-1, Pen-2, Presenilin C-terminal fragment, Presenilin N-terminal fragment, Nicastrin
Next: step 3, step 7

Reaction 3: Transport
Complex (Nicastrin/Aph-1/ Pen-2/Presenilin N-terminal fragment/ Presenilin C-terminal fragment) {active} [Golgi apparatus] -> Complex (Nicastrin/Aph-1/ Pen-2/Presenilin N-terminal fragment/ Presenilin C-terminal fragment) {active} [cytosol]
Next: step 20, step 10

Reaction 4: Truncation
Pro-BACE-1 -> BACE-1 {active} + BACE-1 pro-domain
Compartment: Golgi apparatus
Catalyst: Furin [cytosol]
Where:
  Pro-BACE-1: family of Homo sapiens BACE2, BACE1; Bos taurus BACE1; Macaca mulatta BACE1; Monodelphis domestica BACE1; Mus musculus Bace1; Pan troglodytes BACE2, BACE1
  BACE-1: family of Homo sapiens BACE2, BACE1; Bos taurus BACE1; Macaca mulatta BACE1; Monodelphis domestica BACE1; Mus musculus Bace1; Pan troglodytes BACE2, BACE1
  BACE-1 pro-domain: family of Homo sapiens BACE2, BACE1; Bos taurus BACE1; Macaca mulatta BACE1; Monodelphis domestica BACE1; Mus musculus Bace1; Pan troglodytes BACE2, BACE1
  Furin: family of Homo sapiens PCSK4, PCSK1, PCSK7, PCSK2, FURIN, PCSK6; Anopheles gambiae 1269379; Bos taurus FURIN, PCSK1, PCSK6, PCSK2; Branchiostoma floridae LOC118418937; Caenorhabditis elegans bli-4, egl-3, kpc-1; Canis lupus familiaris FURIN, PCSK1, PCSK7; Drosophila melanogaster amon, Fur1, Fur2; Gallus gallus FURIN; Macaca mulatta PCSK1, SNRPA1, FURIN, PCSK7, PCSK2; Monodelphis domestica PCSK2; Mus musculus Pcsk7, Pcsk6, Pcsk1, Pcsk5, Pcsk4, Pcsk2, Furin; Pan troglodytes FURIN, PCSK6, PCSK7, PCSK1, PCSK2; Rattus norvegicus Pcsk1, Furin, Pcsk6, Pcsk7, Pcsk4, Pcsk2; Schizosaccharomyces pombe 972h- krp1; Xenopus tropicalis furin
Next: step 5, step 6

Reaction 5: Transport
BACE-1 {active} [Golgi apparatus] -> BACE-1 {active} [cytosol]
Next: step 9

Reaction 6: Truncation
APP -> C99 + APPbeta
Compartment: Golgi apparatus
Catalyst: BACE-1 {active}
Where:
  APP: family of Homo sapiens APP; Gallus gallus APP; Mus musculus App; Rattus norvegicus App
  C99: family of Homo sapiens APP; Gallus gallus APP; Mus musculus App; Rattus norvegicus App
  APPbeta: family of Homo sapiens APP; Gallus gallus APP; Mus musculus App; Rattus norvegicus App
Next: step 7

Reaction 7: Truncation
C99 [Golgi apparatus] -> Abeta [Golgi apparatus] + AICD [cytosol]
Catalyst: Complex (Nicastrin/Aph-1/ Pen-2/Presenilin N-terminal fragment/ Presenilin C-terminal fragment) {active} [Golgi apparatus]
Where:
  Abeta: family of Homo sapiens APP; Gallus gallus APP; Mus musculus App; Rattus norvegicus App
  AICD: family of Homo sapiens APP; Gallus gallus APP; Mus musculus App; Rattus norvegicus App

Reaction 8: Heterodimer association
Fe65 + APP -> Complex (APP/Fe65)
Compartment: cytosol
Where:
  Fe65: family of Mus musculus Apbb1; Pan troglodytes APBB1; Rattus norvegicus Apbb1
  Complex (APP/Fe65) = complex of APP, Fe65
Next: step 9

Reaction 9: Truncation
Complex (APP/Fe65) [cytosol] -> Complex (C99/Fe65) [cytosol] + APPbeta
Catalyst: BACE-1 {active} [cytosol]
Regulated by: Cholesterol [cytosol]
Where:
  Complex (C99/Fe65) = complex of C99, Fe65
Next: step 10

Reaction 10: Truncation
Complex (C99/Fe65) [cytosol] -> Abeta + Complex (AICD/Fe65) [cytosol]
Catalyst: Complex (Nicastrin/Aph-1/ Pen-2/Presenilin N-terminal fragment/ Presenilin C-terminal fragment) {active} [cytosol]
Where:
  Complex (AICD/Fe65) = complex of Fe65, AICD
Next: step 11, step 14, step 12, step 16

Reaction 11: Heterodimer association
Abeta + alpha7 nicotinic acetylcholine receptor [cytosol] -> Complex (alpha7 nicotinic acetylcholine receptor/Abeta) [cytosol]
Where:
  alpha7 nicotinic acetylcholine receptor: family of Homo sapiens CHRNA7, CHRFAM7A; Caenorhabditis briggsae A0AAE9E2P8; Caenorhabditis elegans acr-9, acr-16, acr-11; Drosophila melanogaster nAChRalpha5, nAChRalpha6; Gallus gallus CHRNA8, CHRNA7; Macaca mulatta CHRNA7; Monodelphis domestica CHRNA7; Mus musculus Chrna7; Pan troglodytes CHRNA7; Rattus norvegicus Chrna7
  Complex (alpha7 nicotinic acetylcholine receptor/Abeta) = complex of alpha7 nicotinic acetylcholine receptor, Abeta
Next: step 12

Reaction 12: State transition
L-type calcium channels -> L-type calcium channels {active}
Compartment: cytosol
Regulated by: Abeta | Complex (alpha7 nicotinic acetylcholine receptor/Abeta)
Where:
  L-type calcium channels: family of Homo sapiens CACNB1, CACNB2, CACNA1C, CACNA1F, CACNA1S, CACNA1D; Bos taurus CACNA1D, CACNB2, CACNB1; Caenorhabditis briggsae A0AAE9AEW0; Caenorhabditis elegans egl-19; Canis lupus familiaris CACNA1C, CACNA1F, CACNB2, CACNA1S; Danio rerio cacna1c, cacna1sb; Drosophila melanogaster Ca-alpha1D; Gallus gallus CACNA1S, CACNA1D, CACNB2; Macaca mulatta CACNB2, CACNB1, CACNA1D, CACNA1C; Monodelphis domestica CACNB2; Mus musculus Cacnb1, Cacna1d, Cacna1c, Cacna1s, Cacnb2, Cacna1f; Pan troglodytes CACNA1C, CACNB2, CACNA1D, CACNA1S; Rattus norvegicus Cacna1d, Cacna1f, Cacna1c, Cacnb2
Next: step 13

Reaction 13: Transport
Ca2+ -> Ca2+ [cytosol]
Positive regulators: L-type calcium channels {active} [cytosol]

Reaction 14: Transport
Complex (AICD/Fe65) [cytosol] -> Complex (AICD/Fe65) [nucleus]
Next: step 15

Reaction 15: Heterodimer association
Tip60 + Complex (AICD/Fe65) -> Complex (AICD/Fe65/ Tip60)
Compartment: nucleus
Where:
  Tip60: family of Homo sapiens APBA1, APBA3, APBA2, KAT5; Bos taurus KAT5, APBA1; Canis lupus familiaris APBA2, KAT5, APBA1; Macaca mulatta APBA3, APBA2; Monodelphis domestica KAT5; Mus musculus Apba1, Kat5, Apba2, Apba3; Pan troglodytes APBA1, KAT5, APBA3, APBA2; Rattus norvegicus Apba1, Kat5, Apba2
  Complex (AICD/Fe65/ Tip60) = complex of AICD, Fe65, Tip60
Next: Gene transcription

Reaction 16: State transition
Abeta -> 8 Abeta
Where:
  Abeta (as a complex) = complex of Abeta

Reaction 17: State transition
PKC -> PKC {active}
Compartment: cytosol
Positive regulators: Muscarinic acetylcholine receptors
Where:
  PKC: family of Homo sapiens PKN1, PRKCQ, PKN2, PRKCZ, PRKCG, PRKCI, PRKCH, PRKCD, PRKCE, PRKCB, PRKCA, PKN3; Anopheles gambiae AGAP012252, AGAP002748; Bos taurus PRKCZ, PRKCB, PRKCG, PRKCQ, PKN2, PRKCE, PKN1, PRKCH, PKN3; Caenorhabditis briggsae A0AAE9D595; Caenorhabditis elegans pkc-1, pkc-3, tpa-1; Candida albicans SC5314 PKC1; Canis lupus familiaris PRKCH, PRKCQ, PRKCZ, PRKCD; Danio rerio prkci; Drosophila melanogaster Pkc53E, Pkn, inaC; Gallus gallus PRKCI, PRKCZ, PRKCE; Macaca mulatta PRKCA, PKN1, PRKCE, PRKCQ, PRKCB, PKN3, PKN2, PRKCG; Monodelphis domestica A0A5F8GDI8, F6RA79; Mus musculus Prkcd, Prkch, Prkcb, Prkcz, Pkn2, Prkcq, Pkn1, Prkci, Prkca, Prkce, Prkcg; Neurospora crassa OR74A NCU06544; Pan troglodytes PKN3, PRKCE, PRKCA, PRKCH, PKN1, PRKCB, PRKCI, PKN2; Rattus norvegicus Prkcd, Prkci, Pkn1, Prkce, Pkn2, Prkcq, Prkch, Prkcg, Prkcz; Saccharomyces cerevisiae S288C PKC1; Schizosaccharomyces pombe 972h- pck2, pck1; Xenopus tropicalis prkcb
  Muscarinic acetylcholine receptors: family of Homo sapiens CHRM1, CHRM3, CHRM5, CHRM4, CHRM2; Bos taurus CHRM2, CHRM5, CHRM1; Canis lupus familiaris CHRM4, CHRM3; Gallus gallus CHRM5, CHRM4, CHRM3, CHRM2; Macaca mulatta CHRM5, CHRM3, CHRM1; Monodelphis domestica CHRM2; Mus musculus Chrm5, Chrm2, Chrm4, Chrm3, Chrm1; Pan troglodytes CHRM1, CHRM3, CHRM5, CHRM2; Rattus norvegicus Chrm1, Chrm4, Chrm3, Chrm5, Chrm2
Next: step 18

Reaction 18: State transition
TACE -> TACE {active}
Compartment: cytosol
Catalyst: PKC {active}
Where:
  TACE: family of Homo sapiens ADAM17; Bos taurus ADAM17; Canis lupus familiaris ADAM17; Mus musculus Adam17; Rattus norvegicus Adam17
Next: step 19

Reaction 19: Truncation
APP [cytosol] -> C83 [cytosol] + APPalpha
Catalyst: MDC9 [cytosol] | TACE {active} [cytosol] | ADAM10 [cytosol]
Where:
  C83: family of Homo sapiens APP; Gallus gallus APP; Mus musculus App; Rattus norvegicus App
  APPalpha: family of Homo sapiens APP; Gallus gallus APP; Mus musculus App; Rattus norvegicus App
  MDC9: family of Homo sapiens ADAM9; Macaca mulatta ADAM9; Mus musculus Adam9; Pan troglodytes ADAM9; Rattus norvegicus Adam9
  ADAM10: family of Homo sapiens ADAM10; Bos taurus ADAM10; Drosophila melanogaster kuz, Kul; Gallus gallus ADAM10; Macaca mulatta ADAM10; Monodelphis domestica ADAM10; Mus musculus Adam10; Pan troglodytes ADAM10; Xenopus tropicalis adam10
Next: step 20

Reaction 20: Truncation
C83 [cytosol] -> p3 + AICD [cytosol]
Catalyst: Complex (Nicastrin/Aph-1/ Pen-2/Presenilin N-terminal fragment/ Presenilin C-terminal fragment) {active} [cytosol]
Where:
  p3: family of Homo sapiens APP; Gallus gallus APP; Mus musculus App; Rattus norvegicus App

Reaction 21: Heterodimer association
APP [vesicle] + Complex (kinesin/Microtubule) [cytosol] -> Complex (APP/kinesin/ Microtubule) [vesicle]
Where:
  Complex (kinesin/Microtubule) = complex of kinesin, Microtubule
  kinesin: family of Homo sapiens KLC4, KLC1, KLC3, KLC2; Anopheles gambiae 1279680; Bos taurus KLC2, KLC4, KLC3; Caenorhabditis elegans klc-1, klc-2; Canis lupus familiaris KLC1, KLC4; Drosophila melanogaster Klc; Macaca mulatta KLC4, KLC3, KLC2; Monodelphis domestica KLC4, KLC1; Mus musculus Klc4, Klc2, Klc3, Klc1; Ornithorhynchus anatinus KLC1; Pan troglodytes KLC4, KLC3, KLC2; Rattus norvegicus Klc4, Klc2, Klc1; Strongylocentrotus purpuratus LOC373373
  Complex (APP/kinesin/ Microtubule) = complex of kinesin, Microtubule, APP
Next: step 22

Reaction 22: Truncation
Complex (APP/kinesin/ Microtubule) [vesicle] -> APPbeta [vesicle] + C99 [vesicle] + Complex (kinesin/Microtubule) [cytosol]
Catalyst: BACE-1 {active} [vesicle]
Next: step 21, step 23

Reaction 23: Truncation
C99 [vesicle] -> Abeta [vesicle] + AICD [cytosol]
Catalyst: Complex (Nicastrin/Aph-1/ Pen-2/Presenilin N-terminal fragment/ Presenilin C-terminal fragment) {active} [vesicle]

Reaction 24: Heterodimer association
X11alpha + APP -> Complex (X11alpha/APP)
Compartment: cytosol
Where:
  X11alpha: family of Homo sapiens APBA1, APBA3, APBA2; Bos taurus APBA1; Canis lupus familiaris APBA2, APBA1; Macaca mulatta APBA3, APBA2; Mus musculus Apba1, Apba2, Apba3; Pan troglodytes APBA1, APBA3, APBA2; Rattus norvegicus Apba1, Apba2
  Complex (X11alpha/APP) = complex of APP, X11alpha
Next: step 25

Reaction 25: Transport
Complex (X11alpha/APP) [cytosol] -> Complex (X11alpha/APP) [lysosome]
Next: step 26

Reaction 26: State transition
Complex (X11alpha/APP) -> (degraded)
Compartment: lysosome

Reaction 27: State transition
MAPK -> MAPK {active}
Compartment: cytosol
Positive regulators: alpha7 nicotinic acetylcholine receptor
Where:
  MAPK: family of Homo sapiens MAPK10, MAPK6, MAPK12, MAPK11, MAPK4, MAPK9, MAPK8, MAPK13, MAPK15, MAPK14, MAPK1, MAPK7, MAPK3; Arabidopsis thaliana WNK2, MPK18, MPK13, MPK2, MPK19, MPK11, WNK8, MPK16, MPK7, MPK8, MPK4, MPK14, MPK6, MPK9, MPK1, MPK10, MPK3, MPK20, MPK15; Aspergillus nidulans FGSC A4 mpkB; Bos taurus MAPK3, MAPK10, MAPK4, MAPK13, MAPK7, MAPK6, MAPK14; Caenorhabditis briggsae A0AAE9EUM1; Caenorhabditis elegans pmk-1, mapk-15, mpk-1, pmk-2, jnk-1; Candida albicans SC5314 CEK1; Canis lupus familiaris MAPK6, MAPK14, MAPK9, MAPK13, MAPK12, A0A8I3NHW4, MAPK4, MAPK1, MAPK7, MAPK10; Chlamydomonas reinhardtii CHLRE_01g010000v5; Danio rerio mapk14b, mapk8b, mapk10, mapk12a, mapk3, mapk1, mapk14a; Dictyostelium discoideum erkB; Drosophila melanogaster p38b, bsk, p38a; Gallus gallus MAPK10, MAPK9, MAPK8, MAPK6; Leishmania major LMPK; Macaca mulatta MAPK8, MAPK14, MAPK11, MAPK1, MAPK12, MAPK7, MAPK15, MAPK3, MAPK10; Monodelphis domestica MAPK3, MAPK1, MAPK14, MAPK6, F7E823, MAPK13, F7C2C6, MAPK9; Mus musculus Mapk15, Mapk7, Mapk14, Mapk3, Mapk13, Mapk6, Mapk12, Mapk1, Mapk9, Mapk11, Mapk10, Mapk8, Mapk4; Mycosarcoma maydis UMAG_03305; Neurospora crassa OR74A mak-2; Ornithorhynchus anatinus MAPK9; Oryza sativa Japonica Group MPK3, MPK1, MPK5, MPK4, MPK8; Pan troglodytes MAPK14, MAPK7, MAPK13, MAPK3, MAPK4, MAPK6, MAPK8, MAPK9, MAPK1; Parastagonospora nodorum SN15 A0A7U2HYS4; Plasmodium falciparum 3D7 Q7KQK7; Rattus norvegicus Mapk12, Mapk14, Mapk11, Mapk10, Mapk6, Mapk13, Mapk4, Mapk7, Mapk1, Mapk3, Mapk9, Mapk15; Saccharomyces cerevisiae S288C KSS1, FUS3; Schizosaccharomyces pombe 972h- spk1; Sclerotinia sclerotiorum 1980 UF-70 SS1G_05445, SS1G_11866; Trypanosoma brucei brucei TREU927 Tb10.6k15.2790

Members (63): ADAM10, ADAM17, ADAM9, APBA1, APBA2, APBA3, APH1B, APP, BACE1, BACE2, CACNA1C, CACNA1D, CACNA1F, CACNA1S, CACNB1, CACNB2, CHRFAM7A, CHRM1, CHRM2, CHRM3, CHRM4, CHRM5, CHRNA7, FURIN, KAT5, KLC1, KLC2, KLC3, KLC4, MAPK1, MAPK10, MAPK11, MAPK12, MAPK13, MAPK14, MAPK15, MAPK3, MAPK4, MAPK6, MAPK7, MAPK8, MAPK9, NCSTN, PCSK1, PCSK2, PCSK4, PCSK6, PCSK7, PKN1, PKN2, PKN3, PRKCA, PRKCB, PRKCD, PRKCE, PRKCG, PRKCH, PRKCI, PRKCQ, PRKCZ, PSEN1, PSEN2, PSENEN